Pathway figure: Epithelial–mesenchymal transition (EMT)-related pathways
Paper: Epithelial–mesenchymal transition in pulmonary carcinosarcoma: case report and literature review. Vibha T. Thomas, et al. Ther Adv Med Oncol. 2012 Jan;4(1):31-37. PMC3244200, Figure 4
Text mining of the figure suggests these Homo sapiens genes: EGF, SHH, FOS, JUN, CDH1, EGFR

Caption: Epithelial–mesenchymal transition (EMT)-related pathways. EMT propagation in carcinosarcomas may be via the c-Jun/vimentin signaling pathway. Novel drugs are being developed to target molecular activators of EMT, such as transforming growth factor beta (TGFβ), Notch, and Hedgehog, as well as downstream transcriptional regulators including c-Jun, Twist, and Snail. AKT/PKB, protein kinase B; CSL, [CBF-1, Su(H), Lag-1]-type transcription factors; EGF, epidermal growth factor; EGFR, epidermal growth factor receptor; GSK3, glycogen synthase kinase 3; HDAC, histone deacetylase; JNK, c-Jun N-terminal kinase; MAPK, mitogen-activated protein kinase; PI3K, phosphoinositide 3-kinase; SHH, sonic hedgehog homolog; TGFβ-R, transforming growth factor beta receptor.
